MNXR192501: carbonylcyanide m-chlorophenylhydrazone:proton antiport

Reaction: PMF [side 1] + CCCP [side 2] = PMF [side 2] + CCCP [side 1]
Mass and charge balanced. Transport between compartments.
Compounds:
- PMF (MNXM01; mnx:PMF), H, charge 1, SMILES [H+]
- CCCP (MNXM1108232; seedM:cpd08041), C9H4ClN4, charge -1, SMILES N#CC(C#N)=N[N-]C1=CC=CC(Cl)=C1

The same reaction in each source database:
- ModelSEED rxn44538 (carbonylcyanide m-chlorophenylhydrazone:proton antiport): H+ [outside] + CCCP [inside] = H+ [inside] + CCCP [outside]
